PAFAH1B2: pathway-derived functional interactions
Reactome functional interaction network. Organism: Homo sapiens.

PAFAH1B2 is functionally linked, without direction, to [same complex, shared input] DAB1, PAFAH1B1, PAFAH1B3, RELN, VLDLR.